One subsystem of OptFlux repository model iCyc792, a genome-scale metabolic model of an organism that the file does not name: 5 reactions and 4 genes.
The model file names no subsystems; reactions are grouped by the subsystem or pathway that their identifiers have in BiGG, VMH, KEGG or MetaCyc, so a group may be only a fragment of its pathway.

1. Undecaprenyl-diphosphate phosphohydrolase, EC 3.6.1.27
   H2O + Bactoprenyl diphosphate → H+ + Phosphate + Undecaprenylphosphate  (cytosol)
   Genes: PCC7424_4191

2. UDPMurAc(oyl-L-Ala-D-gamma-Glu-L-Lys-D-Ala-D-Ala):undecaprenyl-, EC 2.7.8.13
   Undecaprenylphosphate + UDP-N-acetylmuramoyl-L-alanyl-D-glutamyl-6-carboxy-L-lysyl-D-alanyl- D-alanine → Undecaprenyl-diphospho-N-acetylmuramoyl-L-alanyl-D-glutamyl-meso-2-6-diaminopimeloyl-D-alanyl-D-alanine + UMP  (cytosol)
   Genes: PCC7424_0466

3. UDP-N-acetylglucosamine-N-acetylmuramyl-(pentapeptide)pyrophosphoryl-undecaprenol N-acetylglucosamine transferase, EC 2.4.1.227
   UDP-N-acetylglucosamine + Undecaprenyl-diphospho-N-acetylmuramoyl-L-alanyl-D-glutamyl-meso-2-6-diaminopimeloyl-D-alanyl-D-alanine → H+ + UDP + Undecaprenyl-diphospho-N-acetylmuramoyl--N-acetylglucosamine-L-ala-D-glu-meso-2-6-diaminopimeloyl-D-ala-D-ala  (cytosol)
   Genes: PCC7424_3506

4. UDP-N-acetylmuramoyl-L-alanyl-D-glutamyl-L-lysine:alanyl-D-alanine, EC 6.3.2.10
   ATP + Ala-Ala + UDP-N-acetylmuramoyl-L-alanyl-gamma-D-glutamyl-L-lysine → H+ + ADP + Phosphate + UDPMurAc(oyl-L-Ala-D-gamma-Glu-L-Lys-D-Ala-D-Ala)  (cytosol)
   Genes: PCC7424_2000

5. UDP-N-acetylmuramoyl-L-alanyl-D-glutamyl-L-lysine:alanyl-D-alanine, EC 6.3.2.10
   ATP + Ala-Ala + UDP-N-acetylmuramoyl-L-alanyl-D-glutamyl-L-lysine → H+ + ADP + Phosphate + UDP-N-acetylmuramoyl-L-alanyl-D-glutamyl-L-lysyl-D-alanyl-D-alanine  (cytosol)
   Genes: PCC7424_2000

Subsystem: Peptidoglycan biosynthesis